EC 2.3.1.176: propanoyl-CoA C-acyltransferase (BRENDA)
Reaction: 3alpha,7alpha,12alpha-trihydroxy-5beta-cholanoyl-CoA + propanoyl-CoA = CoA + 3alpha,7alpha,12alpha-trihydroxy-24-oxo-5beta-cholestanoyl-CoA
Class: Transferases > Acyltransferases > Transferring groups other than aminoacyl groups
Synonyms: MsSCP-x/SCP-2 protein, non-specific lipid transfer protein, nsLTP, peroxisomal thiolase 2, propanoyl-CoA C-acyltransferase, PTE-2, SCP-2, SCP-x, SCPc, sterol carrier protein type 2, sterol carrier protein-2, sterol carrier protein-c, sterol carrier protein-x, sterol carrier protein-x/sterol carrier protein-2
BRENDA pathways: bile acid biosynthesis, neutral pathway
KEGG pathways: Biosynthesis of unsaturated fatty acids; Primary bile acid biosynthesis
MetaCyc pathways: (4Z,7Z,10Z,13Z,16Z)-docosapentaenoate biosynthesis (6-desaturase); bile acid biosynthesis, neutral pathway; cholesterol degradation to androstenedione I (cholesterol oxidase); cholesterol degradation to androstenedione II (cholesterol dehydrogenase); docosahexaenoate biosynthesis III (6-desaturase, mammals); sitosterol degradation to androstenedione

Antonenkov, V.D.; van Veldhoven, P.P.; Mannaerts, G.P. Isolation and subunit composition of native sterol carrier protein 2/3-oxoacyl-coenzyme A thiolase from normal rat liver peroxisomes (2000), Protein Expr. Purif., 18, 249-256.
Organisms: 
Names used: SCP-2/thiolase sterol carrier protein 2/3-oxoacyl-CoA thiolase []

Pedersen, J.I.; Gustafsson, J. Conversion of 3alpha,7alpha,12alpha-trihydroxy-5beta-cholestanoic acid into cholic acid by rat liver peroxisomes (1980), FEBS Lett., 121, 345-348.
Organisms: Rattus norvegicus
Localisation: peroxisome
Source tissue: liver
Names used: peroxisomal thiolase 2; PTE-2 ambiguous; SCPc; sterol carrier protein-c

Falany, C.N.; Johnson, M.R.; Barnes, S.; Diasio, R.B. Glycine and taurine conjugation of bile acids by a single enzyme. Molecular cloning and expression of human liver bile acid CoA:amino acid N-acyltransferase (1994), J. Biol. Chem., 269, 19375-19379.
Organisms: Homo sapiens
Localisation: peroxisome
Source tissue: liver
Names used: peroxisomal thiolase 2; PTE-2 (ambiguous); SCPc; sterol carrier protein-c

Kase, F.; Bjorkhem, I.; Pedersen, J.I. Formation of cholic acid from 3alpha,7alpha,12alpha-trihydroxy-5 beta-cholestanoic acid by rat liver peroxisomes (1983), J. Lipid Res., 24, 1560-1567.
Organisms: Rattus norvegicus
Localisation: peroxisome
Source tissue: liver
Names used: peroxisomal thiolase 2; PTE-2 (ambiguous); SCPc; sterol carrier protein-c

Schroeder, F.; Atshaves, B.P.; McIntosh, A.L.; Gallegos, A.M.; Storey, S.M.; Parr, R.D.; Jefferson, J.R.; Ball, J.M.; Kier, A.B. Sterol carrier protein-2: new roles in regulating lipid rafts and signaling (2007), Biochim. Biophys. Acta, 1771, 700-718.
Organisms: Mus musculus
Natural substrates and products: 3alpha,7alpha,12alpha-trihydroxy-5beta-cholanoyl-CoA + propanoyl-CoA -> CoA + 3alpha,7alpha,12alpha-trihydroxy-24-oxo-5beta-cholestanoyl-CoA
Localisation: cytoplasm; peroxisome
Source tissue: intestine; liver; highly expressed in tissues involved in cholesterol trafficking and oxidation; ovary; testis
Molecular weight: 13000 Da (SCP-2); 15000 Da (SCP-2 precursor)
Application: pharmacology (although SCP-2 was established as a protein that transfers cholesterol and phospholipids decades ago, recent findings with lipid rafts/caveolae and SCP-2 suggest that they may provide a conceptual link to metabolic processes that might be regulated through the respective signaling pathways)
Names used: non-specific lipid transfer protein; nsLTP; propanoyl-CoA C-acyltransferase; SCP-2; sterol carrier protein-2

Martin, G.G.; Hostetler, H.A.; McIntosh, A.L.; Tichy, S.E.; Williams, B.J.; Russell, D.H.; Berg, J.M.; Spencer, T.A.; Ball, J.; Kier, A.B.; Schroeder, F. Structure and function of the sterol carrier protein-2 N-terminal presequence (2008), Biochemistry, 47, 5915-5934.
Organisms: Homo sapiens
Protein: SCP2 (P22307)
Post-translational modification: proteolytic modification (SCP-2 is encoded as a precursor protein with a 20-amino acid N-terminal presequence. The presequence alters SCP-2 secondary structure, tertiary structure, ligand binding site, selectivity for interaction with anionic phospholipid-rich membranes, interaction with a peroxisomal import protein, and intracellular targeting in living and fixed cells)
Subunits: x * 15401, proSCP-2, x * 13246, SCP-2, mass spectrometry
Molecular weight: 13246 Da (x * 15401, proSCP-2, x * 13246, SCP-2, mass spectrometry); 15401 Da (x * 15401, proSCP-2, x * 13246, SCP-2, mass spectrometry)

Guo, X.; Zheng, S.; Liu, L.; Feng, Q. The sterol carrier protein 2/3-oxoacyl-CoA thiolase (SCPx) is involved in cholesterol uptake in the midgut of Spodoptera litura: Gene cloning, expression, localization and functional analyses (2009), BMC Mol. Biol., 10, 102.
Organisms: Spodoptera litura
Protein: D1GJ60
Function: physiological function (overexpression enhances cholesterol uptakeinto Spli-221 cells)
Localisation: cytoplasm; nucleus
Source tissue: epidermis; fat body; midgut
Subunits: x * 16000, SDS-PAGE
Molecular weight: 16000 Da (x * 16000, SDS-PAGE)

Atshaves, B.P.; McIntosh, A.L.; Martin, G.G.; Landrock, D.; Payne, H.R.; Bhuvanendran, S.; Landrock, K.K.; Lyuksyutova, O.I.; Johnson, J.D.; Macfarlane, R.D.; Kier, A.B.; Schroeder, F. Overexpression of sterol carrier protein-2 differentially alters hepatic cholesterol accumulation in cholesterol-fed mice (2009), J. Lipid Res., 50, 1429-1447.
Organisms: Mus musculus
Protein: Scp2 (P32020)
Variants: wild-type mice fed a cholesterol-rich diet show increased weight gain, hepatic lipid, and bileacid accumulation. SCP-2 overexpression further exacerbates hepatic lipid accumulation in cholesterol-fed females and males. Primarily in female mice, hepatic cholesterol accumulation induced by SCP-2 overexpression is associated with increased levels of LDL receptor, HDL-receptor scavenger receptor SR-B1, liver fatty acid binding protein L-FABP, and 3alpha-hydroxysteroid dehydrogenase, without alteration of other proteins involved in cholesterol uptake, esterification, efflux, or oxidation/transport of bile salts. The effects of SCP-2 overexpression and cholesterol-rich diet are downregulation of proteins involved in cholesterol transport like L-FABP and SR-B1, cholesterolsynthesis related to sterol regulatory element binding protein 2 and HMG-CoA reductase, and bile acid oxidation/transport
Application: nutrition (wild-type mice fed a cholesterol-rich diet show increased weight gain, hepatic lipid, and bileacid accumulation. SCP-2 overexpression further exacerbates hepatic lipid accumulation in cholesterol-fed females and males. Primarily in female mice, hepatic cholesterol accumulation induced by SCP-2 overexpression is associated with increased levels of LDL receptor, HDL-receptor scavenger receptor SR-B1, liver fatty acid binding protein L-FABP, and 3alpha-hydroxysteroid dehydrogenase, without alteration of other proteins involved in cholesterol uptake, esterification, efflux, or oxidation/transport of bile salts. The effects of SCP-2 overexpression and cholesterol-rich diet are downregulation of proteins involved in cholesterol transport like L-FABP and SR-B1, cholesterolsynthesis related to sterol regulatory element binding protein 2 and HMG-CoA reductase, and bile acid oxidation/transport)

McIntosh, A.L.; Atshaves, B.P.; Gallegos, A.M.; Storey, S.M.; Reibenspies, J.H.; Kier, A.B.; Meyer, E.; Schroeder, F. Structure of dehydroergosterol monohydrate and interaction with sterol carrier protein-2 (2008), Lipids, 43, 1165-1184.
Organisms: Homo sapiens
Protein: SCP2 (P22307)
Substrates and products: SCP-2, significantly enhances disruption of the dihydroergosterol microcrystalline structure when in the presence of excess cholesterol. In experiments with model membranes containing 1-palmitoyl-2-oleoyl-sn-glycero-3-phosphocholine, cholesterol, and 1,2-dioleoylsn-glycero-3-[phospho-L-serine], SCP-2 enhances exchange of sterol between microcrystals and large unilamellar vesicles nearly 92fold more in the initial rate than the spontaneous exchange; products: (not stated)

Kim, M.S.; Lan, Q. Sterol carrier protein-x gene and effects of sterol carrier protein-2 inhibitors on lipid uptake in Manduca sexta (2010), BMC Physiol., 10, 9.
Organisms: Manduca sexta
Protein: SCPx (D8VD26), SCP2 (D8VD27) (SCPx (D8VD26): sterol carrier protein 2/3-oxoacyl-CoA thiolase, SCP-x; sterol carrier protein-x/the sterol carrier protein-2, MsSCP-x/SCP-2, gene; SCP2 (D8VD27): sterol carrier protein 2, SCP-2; sterol carrier protein-2, SCP-2, gene)
Substrates and products: recombinant MsSCP-2 binds to NBD-cholesterol with high affinity, which is suppressed by sterol carrier protein-2 inhibitors
Function: evolution (the MsSCP-x/SCP-2 protein has a high degree of homology in the SCP-2 domain to other insect SCP-2); physiological function (MsSCP-2 may function as a lipid carrier protein in vivo, MsSCP-2 is involved in cholesterol uptake in vivo, overview)
Source tissue: fat body (larval); midgut; MsSCP-x and MsSCP-2, semi-quantitative RT-PCR expression analysis, overview
Cloning: gene MsSCP-x/SCP-2, from larval fat body and midgut, cDNA and amino acid sequence determination and analysis, sequence comparison; gene SCP-2, from larval fat body and midgut, cDNA and amino acid sequence determination and analysis, sequence comparison
Application: drug development (targeting insect SCP-2 may be a viable approach for the development of insecticides)
Names used: MsSCP-x/SCP-2 protein; SCP-2; SCP-x; sterol carrier protein-2; sterol carrier protein-x

Du, X.; Ma, H.; Zhang, X.; Liu, K.; Peng, J.; Lan, Q.; Hong, H. Characterization of the sterol carrier protein-x/sterol carrier protein-2 gene in the cotton bollworm, Helicoverpa armigera (2012), J. Insect Physiol., 58, 1413-1423.
Organisms: Helicoverpa armigera
Protein: SCPx (K7NSY9) (sterol carrier protein-x/sterol carrier protein-2 gene, SCP-x/SCP-2)
Inhibitors (-): alpha-mangostin (SCPI-1 or mangostin-treatment cause most death on day-3 and day-4 after the treatment started when larvae in control groups were all alive and molting from 1st to 2nd instars); N-(4-{[4-(3,4-dichlorophenyl)-1,3-thiazol-2-yl]amino}phenyl)acetamide (i.e. SCPI-1, SCPI-1 or mangostin-treatment cause most death on day-3 and day-4 after the treatment started when larvae in control groups were all alive and molting from 1st to 2nd instars)
Function: evolution (HaSCP-x/SCP-2 is a member of the SCP-2 gene family); effects of dsRNA interference of HaSCP-x/SCP-2 transcripts on larval development and fecundity in adults, overview; physiological function (HaSCPx/2 gene is important for normal development and fertility in Helicoverpa armigera)
Source tissue: epidermis; fat body; head; hindgut; malpighian tubule; midgut; tissue and stage expression profiles of HaSCP-2 in larvae of different stages, overview. The highest level of HaSCP-2 expression is in the midgut, whereas the epidermis and the hindgut express the lowest levels
Cloning: gene SCP-x/SCP-2, DNA and amino acid sequence determination and analysis, sequence comparisons and phylogenetic tree, detailed overview
Names used: sterol carrier protein-x/sterol carrier protein-2

Cheng, Z.; Li, Y.; Sui, C.; Sun, X.; Xie, Y. Synthesis, purification and crystallographic studies of the C-terminal sterol carrier protein type 2 (SCP-2) domain of human hydroxysteroid dehydrogenase-like protein 2 (2015), Acta Crystallogr. Sect. F, 71, 901-905.
Organisms: Homo sapiens
Protein: SCP2 (P22307)
Source tissue: HeLa cell
Crystal structure: C-terminal sterol carrier protein type 2 (SCP-2) domain of human hydroxysteroid dehydrogenase-like protein 2, to 2.1 A resolution. Space group P3121 (or P3221), with unit-cell parameters a = b = 70.4, c = 60.6 A, alpha = beta = 90°, gamma = 120°
Names used: SCP-2; sterol carrier protein type 2

Cerqueira, D.; Tran, U.; Romaker, D.; Abreu, J.; Wessely, O. Sterol carrier protein 2 regulates proximal tubule size in the Xenopus pronephric kidney by modulating lipid rafts (2014), Dev. Biol., 394, 54-64.
Organisms: Xenopus laevis
Function: physiological function (knockdown of scp2 does not interfere with the patterning of the kidney along its proximo-distal axis, but dramatically decreases the size of the kidney, in particular the proximal tubules. This phenotype is accompanied by a reduction of lipid rafts, but is independent of the peroxisomal or transcriptional activities of scp2. Disrupting lipid microdomains by inhibiting cholesterol synthesis phenocopies the defects seen in scp2 morphants)
Source tissue: kidney (mRNA is strongly expressed in differentiated epithelial structures of the pronephric kidney)

Fu, Q.; Inankur, B.; Yin, J.; Striker, R.; Lan, Q. Sterol carrier protein 2, a critical host factor for dengue virus infection, alters the cholesterol distribution in mosquito Aag2 cells (2015), J. Med. Entomol., 52, 1124-1134.
Organisms: Aedes aegypti
Protein: SCP-2 (Q86PR3)
Inhibitors (-): SCPI-1 (i.e. N-(4-[[4-(3,4-dichlorophenyl)-1,3-thiazol-2-yl]amino]phenyl)acetamide hydrobromide)
Application: medicine (SCP2 is a critical host factor for dengue virus production in mosquito Aag2 cells. Treatment with inhibitor SCPI-1, or knockdown of SCP2 dramatically represses the virus production in mosquito but not mammalian cells.The intracellular cholesterol distribution in mosquito cells is altered by SCP2 inhibitor treatment, suggesting that SCP2-mediates cholesterol trafficking pathway that is important for dengue virus viral production. SCPI-1 treatment decreases cholesterol in both mammalian and mosquito cell lines, but this decrease in cholesterol only leads to a decline in viral titer in mosquito host cells)

Liedhegner, E.S.; Vogt, C.D.; Sem, D.S.; Cunningham, C.W.; Hillard, C.J. Sterol carrier protein-2: binding protein for endocannabinoids (2014), Mol. Neurobiol., 50, 149-158.
Organisms: Homo sapiens
Function: physiological function (SCP2 is a binding protein for endocannbinoids N-arachidonylethanolamine and 2-arachidonoylglycerol. N-arachidonylethanolamine and 2-arachidonoylglycerol associate with SCP2 at a putative cholesterol binding pocket with DeltaG values of -3.6 and -4.6 kcal per mol, respectively. SCP2-mediated transfer of cholesterol in vitro is inhibited by micromolar concentrations of N-arachidonylethanolamine, and heterologous expression of SCP2 in HEK-293 cells increases time-related accumulation of N-arachidonylethanolamine in a temperature-dependent fashion)
Source tissue: commercial preparation; HEK-293 cell
Application: medicine (SCP2 is a binding protein for endocannbinoids N-arachidonylethanolamine and 2-arachidonoylglycerol. N-arachidonylethanolamine and 2-arachidonoylglycerol associate with SCP2 at a putative cholesterol binding pocket with DeltaG values of ?3.6 and ?4.6 kcal per mol, respectively. SCP2-mediated transfer of cholesterol in vitro is inhibited by micromolar concentrations of N-arachidonylethanolamine, and heterologous expression of SCP2 in HEK-293 cells increases time-related accumulation of N-arachidonylethanolamine in a temperature-dependent fashion)

Ma, H.; Ma, Y.; Liu, X.; Dyer, D.; Xu, P.; Liu, K.; Lan, Q.; Hong, H.; Peng, J.; Peng, R. NMR structure and function of Helicoverpa armigera sterol carrier protein-2, an important insecticidal target from the cotton bollworm (2015), Sci. Rep., 5, 18186.
Organisms: Helicoverpa armigera
Protein: SCPx (K7NSY9)
Function: physiological function (inhibitor-treated larvae at young stage show a significant decrease of cholesterol uptake in vivo)
Variants: F110W (reduced ability to bind with cholesterol); F53A (reduced ability to bind with cholesterol); F53W (strongly reduced ability to bind with cholesterol); F89A (reduced ability to bind with cholesterol); I117M (reduced ability to bind with cholesterol); Q131A (reduced ability to bind with cholesterol); Y51A (reduced ability to bind with cholesterol); Y51W (reduced ability to bind with cholesterol)
Subunits: x * 16293, calculated, x * 16000, SDS-PAGE
Molecular weight: 16000 Da (x * 16293, calculated, x * 16000, SDS-PAGE); 16293 Da (x * 16293, calculated, x * 16000, SDS-PAGE)
Crystal structure: NMR spectroscopy and docking simulations reveal that the folds of alpha-helices and beta-sheets interact together to form a hydrophobic cavity with putative entrance and exit openings, which serves as a tunnel for accommodation and transport of lipids
Cloning: expression in Escherichia coli

Singarapu, K.K.; Ahuja, A.; Potula, P.R.; Ummanni, R. Solution nuclear magnetic resonance studies of sterol carrier protein 2 like 2 (SCP2L2) reveal the insecticide specific structural characteristics of SCP2 proteins in Aedes aegypti mosquitoes (2016), Biochemistry, 55, 4919-4927 .
Organisms: Aedes aegypti
Protein: Q0GY13
Cloning: expression in Escherichia coli BL21(DE3)
Names used: SCP2L2; sterol carrier protein 2-like 2

Fu, Y.; Cui, X.; Liu, J.; Zhang, X.; Zhang, H.; Yang, C.; Liu, Q. Synergistic roles of acyl-CoA binding protein (ACBP1) and sterol carrier protein 2 (SCP2) in Toxoplasma lipid metabolism (2019), Cell. Microbiol., 21, e12970 .
Organisms: Toxoplasma gondii
Function: malfunction (disruption of either TgACBP1 (acyl-CoA binding protein) or TgSCP2 caused no obviously phenotypic changes, whereas double disruption results in defects in intracellular growth and virulence to mice. TgACBP1 or TgSCP2 disruption alone leads to decreased abundance of C18:1, whereas double disruption results in reduced abundance of C18:1, C22:1, and C24:1. Loss of TgACBP1 and TgSCP2 cause serious defects in production of glycerides and phospholipids. Collectively, TgACBP1 and TgSCP2 play synergistic roles in lipid metabolism in Toxoplasma gondii)
Localisation: cytosol
Source tissue: tachyzoite
Names used: TgSCP2

Cai, J.; Du, X.; Wang, C.; Lin, J.; Du, X. Identification of potential Helicoverpa armigera (Lepidoptera Noctuidae) sterol carrier protein-2 inhibitors through high-throughput virtual screening (2017), J. Econ. Entomol., 110, 1779-1784 .
Organisms: Helicoverpa armigera
Protein: SCPx (K7NSY9)
Inhibitors (-): 2,2'-diphenyl-4H,4'H-[6,6'-bibenzo[d][1,3]oxazine]-4,4'-dione (sterol carrier protein-2 is a validated target for development of novel insecticides due to its divergent protein structure and function from the vertebrate SCP-2. HaSCP-2 is important for normal development and fertility in Helicoverpa armigera. H1 (N2,N7-di(1-naphthyl)-9H-2,7-fluorenedisulfonamide) and H14 (2,2'-diphenyl-4H,4'H-[6,6'-bibenzo[d][1,3]oxazine]-4,4'-dione) have inhibitory effect on the growth of Helicoverpa armigera larvae); N2,N7-di(1-naphthyl)-9H-2,7-fluorenedisulfonamide (sterol carrier protein-2 is a validated target for development of novel insecticides due to its divergent protein structure and function from the vertebrate SCP-2. HaSCP-2 is important for normal development and fertility in Helicoverpa armigera. H1 (N2,N7-di(1-naphthyl)-9H-2,7-fluorenedisulfonamide) and H14 (2,2'-diphenyl-4H,4'H-[6,6'-bibenzo[d][1,3]oxazine]-4,4'-dione) have inhibitory effect on the growth of Helicoverpa armigera larvae)
Function: physiological function (the enzyme is important for normal development and fertility in Helicoverpa armigera)
Application: agriculture (sterol carrier protein-2 is a validated target for development of novel insecticides due to its divergent protein structure and function from the vertebrate SCP-2. HaSCP-2 is important for normal development and fertility in Helicoverpa armigera. Chemical inhibitors of HaSCP-2 through a structure-based virtual screening are discovered. Bioassay indicates that H1 (N2,N7-di(1-naphthyl)-9H-2,7-fluorenedisulfonamide) and H14 (2,2'-diphenyl-4H,4'H-[6,6'-bibenzo[d][1,3]oxazine]-4,4'-dione) have inhibitory effect on the growth of Helicoverpa armigera larvae. H1 and H14 are promising as useful lead compounds for further optimization and development of novel SCP-2-specific pesticides)
Names used: HaSCP-2; sterol carrier protein-2

Krombach, S.; Reissmann, S.; Kreibich, S.; Bochen, F.; Kahmann, R. Virulence function of the Ustilago maydis sterol carrier protein 2 (2018), New Phytol., 220, 553-566 .
Organisms: Ustilago maydis
Protein: UMAG_11938 (A0A0D1E3D1)
Function: malfunction (scp2 mutants are strongly attenuated in virulence and this defect manifested itself during penetration. Deletion of scp2 in Ustilago maydis interfers neither with growth nor with peroxisomal beta-oxidation); physiological function (the role of the scp2 gene during plant colonization is analyzed. Virulence function for Scp2 during penetration that is probably carried out by Scp2 in peroxisomes)
Localisation: apoplast (apoplastic fluid); peroxisome (Scp2 localized to peroxisomes and peroxisomal targeting is necessary for its virulence function)
Names used: Scp2; UMAG_11938

BRENDA reference 758130
Organisms: Mus musculus
Protein: Scp2 (P32020)
Function: physiological function (role of SCPX and SCP2 in intracellular cholesterol transport. Sterol carrier protein-2 is a nonspecific lipid-transfer protein in intracellular cholesterol trafficking in testicular Leydig cells)
Localisation: peroxisome
Source tissue: Leydig cell; MA-10 cell; testis (testicular interstitial tissue)
Molecular weight: the Scp2 gene encodes the 58 kDa sterol carrier protein-x (SCPX) and 15 kDa pro-SCP2 proteins, both of which contain a 13 kDa SCP2 domain in their C-termini
Names used: Scp2; SCPx; sterol carrier protein-2; sterol carrier protein-x